lpl (ZFIN:ZDB-GENE-990415-139)
GO-CAM causal activity model. Organism: Danio rerio.

Annotated activities:
- lpla acts causally upstream of or within response to (R)-carnitine [expression pattern: PMID 28102299]